beta-D-Mannosylphosphodecaprenol (cpd02560) in ModelSEED biochemistry

formula C56H92O9P, charge -1, mass 939.0; SMILES CC(C)=CCC/C(C)=C/CC/C(C)=C\CC/C(C)=C\CC/C(C)=C\CC/C(C)=C\CC/C(C)=C\CC/C(C)=C\CC/C(C)=C\CC/C(C)=C\COP(=O)([O-])O[C@@H]1O[C@H](CO)[C@@H](O)[C@H](O)[C@@H]1O; InChIKey IZYKMCBAFWNSLO-YOQBOTJHSA-M

Synonyms: trans,octacis-decaprenylphospho-beta-D-mannose

KEGG C04150; MetaCyc BETA-D-MANNOSYLPHOSPHODECAPRENOL

Formed in:
- Decaprenol phosphate => beta-D-Mannosylphosphodecaprenol (rxn07031, EC 2.4.1.199)
- all-trans decaprenyl phosphate => beta-D-Mannosylphosphodecaprenol (rxn17557, EC 2.4.1.199)
- GDP-mannose + Decaprenol phosphate <=> GDP + beta-D-Mannosylphosphodecaprenol (rxn43812, EC 2.4.1.M22)
Consumed in:
- beta-D-Mannosylphosphodecaprenol + 1,6-alpha-D-Mannosyloligosaccharide <=> H+ + Decaprenol phosphate + 1,6-alpha-D-Mannosyl-1,6-alpha-D-mannosyloligosaccharide (rxn07019, EC 2.4.1.199)
- beta-D-Mannosylphosphodecaprenol <=> Decaprenol phosphate + 1,6-alpha-D-Mannosyloligosaccharide (rxn15574, EC 2.4.1.199)
- beta-D-Mannosylphosphodecaprenol + AcPIM5 <=> H+ + Decaprenol phosphate + AcPIM6 (rxn42475, EC 2.4.1.M21)
- beta-D-Mannosylphosphodecaprenol + AcPIM3 <=> H+ + Decaprenol phosphate + AcPIM4 (rxn46134, EC 2.4.1.M24)
- beta-D-Mannosylphosphodecaprenol + AcPIM4 <=> H+ + Decaprenol phosphate + AcPIM5 (rxn48443, EC 2.4.1.M23)